Increase, Reactive oxygen species leads to Increase, Protein oxidation
Key event relationship 3491, AOP-Wiki
Upstream event: Increase, Reactive oxygen species
Downstream event: Increase, Protein oxidation

Part of:
- Excessive reactive oxygen species production leading to mortality (1) (AOP 327)